Organism: Brucella ovis (strain ATCC 25840 / 63/290 / NCTC 10512)

Member: Lipoprotein signal peptidase, gene lspA (BOV_0144), UniProt A5VN85, EC 3.4.23.36
  Release of signal peptides from bacterial membrane prolipoproteins. Hydrolyzes -Xaa-Yaa-Zaa-|-(S,diacylglyceryl)Cys-, in which Xaa is hydrophobic (preferably Leu), and Yaa (Ala or Ser) and Zaa (Gly or Ala) have small, neutral side chains.
  Location: Cell inner membrane; Multi-pass membrane protein
  Function: This protein specifically catalyzes the removal of signal peptides from prolipoproteins.
  Evidence for the pathway: by sequence model

Pathway: lipoprotein biosynthesis (signal peptide cleavage) (protein modification) in Brucella ovis (strain ATCC 25840 / 63/290 / NCTC 10512).
